Pathway: UMP biosynthesis via de novo pathway
Organism: Nocardioides sp. (strain ATCC BAA-499 / JS614)

Class: Pyrimidine metabolism

Sub-pathway: (S)-dihydroorotate from bicarbonate
Step 2 of 3: Aspartate carbamoyltransferase catalytic subunit, gene pyrB (Noca_2428), UniProt A1SJE8, EC 2.1.3.2
  carbamoyl phosphate + L-aspartate = N-carbamoyl-L-aspartate + phosphate + H(+) [RHEA:20013]
  Function: Catalyzes the condensation of carbamoyl phosphate and aspartate to form carbamoyl aspartate and inorganic phosphate, the committed step in the de novo pyrimidine nucleotide biosynthesis pathway.
  Evidence for the pathway: by sequence model

Sub-pathway: orotate from (S)-dihydroorotate (quinone route)
Step 1 of 1: Dihydroorotate dehydrogenase (quinone), gene pyrD (Noca_2432), UniProt A1SJF2, EC 1.3.5.2
  (S)-dihydroorotate + a quinone = orotate + a quinol [RHEA:30187]
  Cofactors: FMN
  Location: Cell membrane; Peripheral membrane protein
  Function: Catalyzes the conversion of dihydroorotate to orotate with quinone as electron acceptor.
  Evidence for the pathway: by sequence model

Sub-pathway: UMP from orotate
Step 1 of 2: Orotate phosphoribosyltransferase, gene pyrE (Noca_4354), UniProt A1SPW6, EC 2.4.2.10
  orotidine 5'-phosphate + diphosphate = orotate + 5-phospho-alpha-D-ribose 1-diphosphate [RHEA:10380]
  Cofactors: Mg(2+)
  Function: Catalyzes the transfer of a ribosyl phosphate group from 5-phosphoribose 1-diphosphate to orotate, leading to the formation of orotidine monophosphate (OMP).
  Evidence for the pathway: by sequence model
Step 2 of 2: Orotidine 5'-phosphate decarboxylase, gene pyrF (Noca_2433), UniProt A1SJF3, EC 4.1.1.23
  orotidine 5'-phosphate + H(+) = UMP + CO2 [RHEA:11596]
  Evidence for the pathway: by sequence model
